Pathway figure: Generation of a biological network of genes related to the upstream regulator IRF2
Paper: Transcriptomics to study the effect of a Mediterranean-inspired diet on inflammation in Crohn's disease patients. Gareth Marlow, et al. Hum Genomics. 2013;7(1):24-24. PMC4174666, F4
Possible Homo sapiens genes, matched automatically to the figure's text: PF4, NMI, VCAM1, IFIT2, IRF1, IRF2, TRIM22, HELZ2, NAMPT, ST2, STAT3, DNMT1, CCNC, SERPINE2, HAMP

Caption: Generation of a biological network of genes related to the upstream regulator IRF2. Network was generated by IPA. Connections were applied based on known interactions within the Ingenuity Pathway Knowledge Base. Solid lines between genes represent direct interactions and the dashed lines indirect. Genes are represented by nodes, with the red and green colours indicating up- or down-regulated expression; the greater the colour intensity, the higher the level of differential expression.
